Genes involved in chronic kidney failure (Disease Pathway)
Meta-analysis of diabetic nephropathy associated genetic variants in inflammation and angiogenesis involved in different biochemical pathways. Nyla Nazir, et al. BMC Med Genet. 2014;15:103. PMC4411872, Figure 7

Possible Homo sapiens genes, matched automatically to the figure's text: NPY, AGT, IL6, ADIPOQ, EPO, IGFBP1, REN, NOS3, ACE, ENPP1, SLC12A3, CCR2, GNB3, MTHFR, VDR
